(S,S)-tartrate(out) + succinate(in) = (S,S)-tartrate(in) + succinate(out)
Rhea reaction RHEA:34763

Left side:
- (S,S)-tartrate [D-tartrate(2−)] (outside): CHEBI:30927; formula C4H4O6, charge -2; SMILES O=C([O-])[C@@H](O)[C@H](O)C(=O)[O-]
- succinate [succinate(2−)] (inside): CHEBI:30031; formula C4H4O4, charge -2; SMILES O=C([O-])CCC(=O)[O-]
Right side:
- (S,S)-tartrate [D-tartrate(2−)] (inside): CHEBI:30927; formula C4H4O6, charge -2; SMILES O=C([O-])[C@@H](O)[C@H](O)C(=O)[O-]
- succinate [succinate(2−)] (outside): CHEBI:30031; formula C4H4O4, charge -2; SMILES O=C([O-])CCC(=O)[O-]
Reaction SMILES (left to right): O=C([O-])[C@@H](O)[C@H](O)C(=O)[O-].O=C([O-])CCC(=O)[O-]>>O=C([O-])[C@@H](O)[C@H](O)C(=O)[O-].O=C([O-])CCC(=O)[O-]
Status: approved, transport across a membrane, chemically balanced.
Cross-references: EcoCyc TRANS-RXN0-499; MetaCyc TRANS-RXN0-499

Enzymes curated in Swiss-Prot (5 proteins, 5 organisms):
- Escherichia coli (strain K12): dcuB, Anaerobic C4-dicarboxylate transporter DcuB (P0ABN9; physiological direction left-to-right; experimental; PMID:17643228)
- Escherichia coli O157:H7: dcuB, Anaerobic C4-dicarboxylate transporter DcuB (P0ABP1; physiological direction left-to-right; by similarity)
- Escherichia coli O6:H1 (strain CFT073 / ATCC 700928 / UPEC): dcuB, Anaerobic C4-dicarboxylate transporter DcuB (P0ABP0; physiological direction left-to-right; by similarity)
- Haemophilus influenzae (strain ATCC 51907 / DSM 11121 / KW20 / Rd): dcuB, Anaerobic C4-dicarboxylate transporter DcuB (P44855; physiological direction left-to-right; by similarity)
- Shigella flexneri: dcuB, Anaerobic C4-dicarboxylate transporter DcuB (P0ABP2; physiological direction left-to-right; by similarity)

Literature: PMID:17643228
